A biochemical reaction

[Equation]
17alpha,21-Dihydroxy-5beta-pregnane-3,11,20-trione + NADP+ <=> Cortisone + NADPH + H+

[Compounds]
- NADPH (C00005, C21H30N7O17P3)
- NADP+ (C00006, C21H29N7O17P3)
- H+ (C00080, H)
- Cortisone (C00762, C21H28O5)
- 17alpha,21-Dihydroxy-5beta-pregnane-3,11,20-trione (C05469, C21H30O5)

[Substrate-product pairs]
- NADPH / NADP+ (RC00001)
- Cortisone / 17alpha,21-Dihydroxy-5beta-pregnane-3,11,20-trione (RC00145)

[Pathways]
- Steroid hormone biosynthesis (map00140)
- Metabolic pathways (map01100)

Name of this reaction: 17alpha,21-dihydroxy-5beta-pregnane-3,11,20-trione:NADP+ delta4-oxidoreductase
KEGG reaction R02893

[Enzymes]
- Delta4-3-oxosteroid 5beta-reductase (EC 1.3.1.3)

[Orthologs]
- 3-oxo-5-beta-steroid 4-dehydrogenase (AKR1D1, K00251): human AKR1D1

[Cross-references]
- RHEA: 14040
